Reaction: acetyl-CoA + an S-substituted L-cysteine = CoA + an N-acetyl-L-cysteine-S-conjugate
Not balanced or not checked.
Compounds:
- acetyl-CoA (MNXM1104266; chebi:57288), C23H34N7O17P3S, charge -4, SMILES CC(=O)SCCNC(=O)CCNC(=O)[C@H](O)C(C)(C)COP(=O)([O-])OP(=O)([O-])OC[C@H]1O[C@@H](N2C=NC3=C2N=CN=C3N)[C@H](O)[C@@H]1OP(=O)([O-])[O-]
- an S-substituted L-cysteine (MNXM726959; chebi:58717), C3H6NO2S*, charge 0, SMILES [*]SC[C@H]([NH3+])C(=O)[O-]
- CoA (MNXM727276; chebi:57287), C21H32N7O16P3S, charge -4, SMILES CC(C)(COP(=O)([O-])OP(=O)([O-])OC[C@H]1O[C@@H](N2C=NC3=C2N=CN=C3N)[C@H](O)[C@@H]1OP(=O)([O-])[O-])[C@@H](O)C(=O)NCCC(=O)NCCS
- an N-acetyl-L-cysteine-S-conjugate (MNXM737352; chebi:58718), C5H7NO3S*, charge -1, SMILES [*]SC[C@H](NC(C)=O)C(=O)[O-]

The same reaction in each source database:
- Rhea: an S-substituted L-cysteine + acetyl-CoA = an N-acetyl-L-cysteine-S-conjugate + CoA + H(+)

Names: cysteine-S-conjugate N-acetyltransferase
EC numbers: 2.3.1.80 (cysteine-S-conjugate N-acetyltransferase)
Source identifiers: Rhea 19213
MetaNetX MNXR166006
